alpha-3'-ketoglucosidase
Rhea reaction RHEA:78719

Enzyme classification: EC 3.2.1.218, alpha-3'-ketoglucosidase
Equation: 3-dehydro-alpha,alpha-trehalose + H2O = 3-dehydro-D-glucose + D-glucose
Left side:
- 3-dehydro-alpha,alpha-trehalose [3-keto-α,α-trehalose]: CHEBI:55511; formula C12H20O11, charge 0; SMILES O=C1[C@@H](O)[C@@H](O[C@H]2O[C@H](CO)[C@@H](O)[C@H](O)[C@H]2O)O[C@H](CO)[C@H]1O
- H2O [water]: CHEBI:15377; formula H2O, charge 0; SMILES O
Right side:
- 3-dehydro-D-glucose: CHEBI:55402; formula C6H10O6, charge 0; SMILES O=C1[C@@H](O)C(O)O[C@H](CO)[C@H]1O
- D-glucose [D-glucopyranose]: CHEBI:4167; formula C6H12O6, charge 0; SMILES OC[C@H]1OC(O)[C@H](O)[C@@H](O)[C@@H]1O
Reaction SMILES (left to right): O=C1[C@@H](O)[C@@H](O[C@H]2O[C@H](CO)[C@@H](O)[C@H](O)[C@H]2O)O[C@H](CO)[C@H]1O.[H]O[H]>>O=C1[C@@H](O)C(O)O[C@H](CO)[C@H]1O.OC[C@H]1OC(O)[C@H](O)[C@@H](O)[C@@H]1O
Status: approved, chemically balanced.
Cross-references: MetaCyc RXN-22812

Enzymes curated in Swiss-Prot (1 proteins, 1 organisms):
- Bacteroides thetaiotaomicron (strain ATCC 29148 / DSM 2079 / JCM 5827 / CCUG 10774 / NCTC 10582 / VPI-5482 / E50): BT_2157, 3-keto-disaccharide hydrolase (Q8A5T1; experimental; PMID:33657378)

Literature: PMID:5438043, PMID:33657378
